DRD3 (Homo sapiens): relations recorded in Comparative Toxicogenomics Database
This database curates links between chemicals and genes. Its gene-to-gene pairs are inferred by rule, often only because both genes are linked to the same chemical, so the cited papers may not show a direct effect.

DRD3 has its state changed by CALY [PMID 30102254, 30753204, 31323226]; CAT [PMID 11435997, 30102254, 31323226]; CYP2D6 [PMID 26763401, 30102254, 31323226]; DISC1 [PMID 26754951, 30102254, 31323226]; GDNF [PMID 12213621, 30102254, 31323226]; HMOX1 [PMID 18799798, 30102254, 31323226]; SLC18A2 [PMID 18533268, 29908239, 30102254, 31323226]; SLC22A3 [PMID 9830022, 20858707, 30102254, 31323226]; SLC29A4 [PMID 20858707, 30102254, 31323226]; SLC6A3 [PMID 11719704, 16005927, 17250655, 18614672, 19032594, 20875051 and 7 more]; SNCA [PMID 17131421, 19032594, 22319455, 27026137, 30102254, 31323226]; TH [PMID 10661506, 19815691, 21310168, 30102254, 31323226]; TNF [PMID 14999072, 30102254, 31323226]; TRAP1 [PMID 22319455, 30102254, 31323226]; VDR [PMID 27450565, 30102254, 31323226].
DRD3 is affected by (+)-butaclamol [PMID 31323226]; (1S,2R)-5-methoxy-1-methyl-2-(propylamino)tetralin; 1,2,3,4-tetrahydroisoquinoline; 2-[4-(1,3-benzodioxol-5-ylmethyl)-1-piperazinyl]pyrimidine; 3,4-methylenedioxymethamphetamine [PMID 29458138]; CGP 52608 [PMID 28238834]; acrylamide; aflatoxin B1 [PMID 27153756]; atrazine [PMID 22378314]; cocaine [PMID 19723785]; dopamine; endocannabinoid [PMID 30102254]; eticlopride(1+); folic acid [PMID 21867686]; fucoxanthin [PMID 31323226]; haloperidol; methamphetamine [PMID 19940168]; nafadotride [PMID 10683862]; piperidines; pramipexole; propanal [PMID 26079696]; quinpirole; ropinirole; spiperone.
DRD3 is in a complex with RORA.